DNA polymerase eta (EC 2.7.7.7): catalytic mechanism

DNA polymerase eta is a translesion synthesis (TLS) polymerase. The TLS polymerases are an important part of the DNA synthesis pathway which aid in resistance to DNA damage. They are crucial in overcoming DNA damage in cells by bypassing DNA damage lesions during DNA replication, which may otherwise stall the replication fork and lead to cell death. Eta polymerases are of interest because when mutated, can lead to cancer and are implicated as causes of antibiotic and chemotherapy resistance.
Reference protein: DNA polymerase eta, POLH (Q9Y253) of Homo sapiens (Human)
Reaction: 2'-deoxyribonucleoside 5'-triphosphate(4-) (CHEBI:61560) + DNA polyanion (CHEBI:83828) => diphosphate(3-) (CHEBI:33019) + DNA Polymer (CHEBI:X00680)

Mechanism proposal 1 (rating 3 of 3): Glu116 deprotonates the 3'-OH of the DNA substrate, activating it to bind to the α-phosphate of the nucleotide. This causes the phospho-anhydride bond to break with the diphosphate leaving group. This reaction is energetically and structurally the most favourable of all the alternative mechanisms.
Step 1. Glu116 deprotonates the 3'-OH of DNA.
Step 2. The deprotonated 3' deoxyribose attacks the α-phosphate of the nucleotide, breaking the phospho-anhydride bond with the diphosphate leaving group.
Chemical components: overall reactant used, proton transfer, overall product formed, bimolecular nucleophilic substitution
References: doi:10.1021/acscatal.8b04889; Structure and mechanism of human DNA polymerase eta. (PMID:20577208)

Mechanism proposal 2 (rating 1 of 3): This is the "WMSA" mechanism, in which two Mg2+ ions coordinate two water molecules near the dATP and DNA chain. Firstly, a water molecule deprotonates the 3'-OH group of the main DNA chain, which then protonates the distal phosphate of the dATP nucleotide. This causes the 3' oxygen to attack the nucleotide α-phosphate. The diphosphate group leaves following proton transfer from the distal γ-phosphate to the β-phosphate. This mechanism was, however, marked as a unlikely mechanism because of the large energy needed to be performed.
Step 1. The Mg2+ ions coordinate two water molecules near the dATP and DNA chain which cause a proton relay that transfers a proton from the DNA deoxyribose to a water molecule and from the water molecule to a γ-phosphate on the dATP. Asp115, Met14, Glu116, Ser113 and Asp13 coordinate the 2 Mg2+ ions while Tyr52, Lys231 and Arg55 stabilize the negatively charged phosphate groups on the dATP.
Step 2. The 3' OH group of the DNA performs a nucleophilic attack on the α-phosphate of the dATP.
Step 3. A proton donated in the first step is shuffled to the β-phosphate and the bond between the α and β phosphate is broken.
Chemical components: overall reactant used, proton transfer, overall product formed, bimolecular nucleophilic substitution
References: doi:10.1021/acscatal.8b04889; doi:https://doi.org/10.1021/jacs.8b05177

Mechanism proposal 3 (rating 1 of 3): Glu116 deprotonates Ser113 which then proceeds to deprotonate the 3'-OH of the DNA chain deoxyribose. This leads to the negatively charged oxygen of the DNA chain binding to the α-phosphate of the nucleotide, detaching the nucleotide from two phosphates. However, this mechanism is disputed because its not oriented correctly in crystal structures. Also, mutagenesis studies show the enzyme retains 95% of the kcat value in the S113A mutant.
Step 1. Glu116 deprotonates Ser113 and Ser113, consequently deprotonating the 3'-OH from the main DNA chain.
Step 2. The deprotonated 3' deoxyribose attacks the α-phosphate of the nucleotide, breaking the phospho-anhydride bond with the diphosphate leaving group.
Chemical components: overall reactant used, proton transfer, overall product formed, bimolecular nucleophilic substitution
References: doi:10.1021/acscatal.8b04889; Watching DNA polymerase η make a phosphodiester bond. (PMID:22785315)

Catalytic residues:
- Arg61 (Arg61 in PDB 4ecs chain A, CATH 2.30.40.20): electrostatic stabiliser
- Arg55 (Arg55 in PDB 4ecs chain A, CATH 2.30.40.20): electrostatic stabiliser
- Tyr52 (Tyr52 in PDB 4ecs chain A, CATH 2.30.40.20): electrostatic stabiliser
- Glu116 (Glu116 in PDB 4ecs chain A, CATH 3.30.70.270): metal ligand, proton acceptor
- Ser113 (Ser113 in PDB 4ecs chain A, CATH 3.30.70.270): metal ligand, proton acceptor
- Lys231 (Lys231 in PDB 4ecs chain A, CATH 3.30.70.270): electrostatic stabiliser
- Asp13 (Asp13 in PDB 4ecs chain A, CATH 3.30.70.270): metal ligand
- Asp115 (Asp115 in PDB 4ecs chain A, CATH 3.30.70.270): metal ligand
- Met14 (Met14 in PDB 4ecs chain A, CATH 3.30.70.270), main-C: metal ligand
